microRNA: hsa-miR-363-5p
Species: Homo sapiens
Database: DIANA-TarBase

Experimentally supported targets (44):
ANXA7, SHC1, SEPTIN5, ZNF217, CEBPB, TTYH3, TLN1, ESPNL, IL24, CCNT2, RAB11FIP2, GMPS, ACTN1, GBA2, TCERG1, VIM, TMBIM6, WBP2, GABARAP, NFE2L2, GATAD2B, ANKRD52, USP22, PPRC1, CCND2,
FOSL1, FASTKD3, DUSP4, SOCS5, CD44, ZNF358, ACO1, CASP2, TTC9, CRKL, PRRX1, COL1A1, IER3, ACP5, IST1, RFX5, BRWD1, CARM1, WDR3
